A drug group

## Class
- Metabolizing enzyme substrate

Name of this drug group: CYP2C8 substrate
KEGG drug group DG02918

## Members
- Loperamide
- D08144  Loperamide (INN)
- D00729  Loperamide hydrochloride (JAN/USP)  <JP/US>
- D07113  Loperamide oxide (INN)
- D09848  Pioglitazone hydrochloride and glimepiride tablets (JP19)  <JP/US>
- Pioglitazone
- D08378  Pioglitazone (INN)
- D00945  Pioglitazone hydrochloride (JP19/USP)  <JP/US>
- D00594  Repaglinide (JAN/USP/INN)  <JP/US>
- Retinol (vit A)
- D06543  Vitamin A (USP)  <JP>
- D00164  Retinol palmitate (JP19)  <JP/US>
- D01621  Retinol acetate (JP19)
- D08477  Retinol propionate
- Treprostinil
- D06213  Treprostinil (JAN/USAN/INN)  <JP/US>
- D08628  Treprostinil monosodium salt  <US>
- D10430  Treprostinil diolamine (USAN)  <US>
- D12005  Treprostinil palmitil (USAN/INN)
- D12629  Treprostinil phosphate (USAN)
- D09994  Selexipag (JAN/USAN/INN)  <JP/US>
- D10593  Roxadustat (JAN/USAN/INN)  <JP>
- D12396  Sebetralstat (JAN/USAN/INN)  <JP/US>
- D09572  Riociguat (JAN/USAN/INN)  <JP/US>
- D12963  Macitentan and tadalafil  <JP/US>
- Torasemide
- D00382  Torsemide (USP); Torasemide (JAN/INN)  <JP/US>
- D08619  Torasemide sodium
- D10633  Finerenone (JAN/USAN/INN)  <JP/US>
- Cerivastatin
- D07661  Cerivastatin (INN)
- D00889  Cerivastatin sodium (JAN/USAN)
- D10711  Pemafibrate (JAN)  <JP>
- Terbinafine
- D02375  Terbinafine (USAN/INN)
- D02219  Terbinafine hydrochloride (JP19/USP)  <JP/US>
- Isotretinoin
- D00348  Isotretinoin (JAN/USP)  <US>
- D04636  Isotretinoin anisatil (USAN)
- D12137  Elagolix, estradiol and norethisterone  <US>
- D11000  Vamorolone (USAN/INN)  <US>
- D10582  Dasabuvir, ombitasvir, paritaprevir and ritonavir
- D10827  Sofosbuvir and velpatasvir  <JP/US>
- Cyclophosphamide
- D07760  Cyclophosphamide (INN)
- D00287  Cyclophosphamide (USP); Cyclophosphamide hydrate (JP19)  <JP/US>
- Nilotinib
- D08953  Nilotinib (USAN/INN)  <US>
- D06413  Nilotinib hydrochloride hydrate (JAN)  <JP/US>
- D12444  Nilotinib hydrochloride dihydrate (JAN)  <JP/US>
- D12854  Nilotinib laurylsulfate (USAN)
- D13008  Nilotinib D-tartrate (USAN)  <US>
- D13308  Nilotinib butanedisulfonate (USAN)
- Dabrafenib
- D10064  Dabrafenib (USAN)
- D10104  Dabrafenib mesylate (USAN); Dabrafenib mesilate (JAN)  <JP/US>
- Lapatinib
- D08108  Lapatinib (INN)
- D04024  Lapatinib ditosylate (USAN); Lapatinib tosilate hydrate (JAN)  <JP/US>
- Tucatinib
- D11141  Tucatinib (USAN/INN)  <US>
- D12442  Tucatinib ethanolate (JAN)  <JP>
- Momelotinib
- D10315  Momelotinib (USAN/INN)
- D10358  Momelotinib dihydrochloride (USAN)
- D10889  Momelotinib hydrochloride hydrate (JAN)  <JP/US>
- D11977  Fruquintinib (JAN/USAN)  <JP/US>
- Tepotinib
- D11717  Tepotinib (USAN/INN)
- D11073  Tepotinib hydrochloride (USAN); Tepotinib hydrochloride hydrate (JAN)  <JP/US>
- Vorasidenib
- D11834  Vorasidenib (USAN/INN)
- D11835  Vorasidenib citrate (USAN); Vorasidenib citric acid hydrate (JAN)  <JP/US>
- D10218  Enzalutamide (JAN/USAN)  <JP/US>
- D11040  Apalutamide (JAN/INN)  <JP/US>
- Etrasimod
- D10930  Etrasimod (USAN)
- D10931  Etrasimod arginine (USAN); Etrasimod L-arginine (JAN)  <JP/US>
- Iptacopan
- D12251  Iptacopan (USAN/INN)
- D12252  Iptacopan hydrochloride (USAN); Iptacopan hydrochloride hydrate (JAN)  <JP/US>
- D09365  Palovarotene (JAN/USAN/INN)  <JP/US>
- D01372  Zopiclone (JP19/INN)  <JP>
- Vortioxetine
- D10184  Vortioxetine (USAN)
- D10185  Vortioxetine hydrobromide (JAN/USAN)  <JP/US>
- D12544  Vortioxetine hemihydrobromide (USAN)
- D10964  Omaveloxolone (USAN/INN)  <US>
- Methadone
- D08195  Methadone (BAN)
- D02102  Methadone hydrochloride (JAN/USP)  <JP/US>
- Hydroxychloroquine
- D08050  Hydroxychloroquine (INN)
- D02114  Hydroxychloroquine sulfate (JAN/USP)  <JP/US>
- Amodiaquine
- D02922  Amodiaquine (USP/INN)
- D02466  Amodiaquine hydrochloride (USP)
- Olodaterol
- D10145  Olodaterol (USAN/INN)
- D10020  Olodaterol hydrochloride (JAN/USAN)  <US>
- Montelukast
- D08229  Montelukast (INN)
- D00529  Montelukast sodium (JP19/USP)  <JP/US>
- D10512  Brinzolamide and timolol maleate  <JP>
- Paclitaxel
- D00491  Paclitaxel (JAN/USP/INN)  <JP/US>
- D05333  Paclitaxel poliglumex (USAN/INN)
- Taletrectinib
- D12363  Taletrectinib (USAN/INN)
- D12364  Taletrectinib adipate (JAN/USAN)  <JP/US>
- Dordaviprone
- D12733  Dordaviprone (USAN/INN)
- D12734  Dordaviprone hydrochloride (JAN/USAN)  <US>
- Brensocatib
- D12120  Brensocatib (USAN/INN)
- D12746  Brensocatib hydrate (JAN)  <US>
- D00069  Vitamin A oil (JP19)  <JP>
- D01855  Mozavaptane hydrochloride (JAN)
